# Bacampicillin
KEGG drug group DG00522

Class
* Antibacterial
* DG01710  beta-Lactam antibiotic
* DG01713  Penicillin skeleton group
* DG01480  Penicillin
* DG01780  Extended spectrum penicillin

Members
* D07487  Bacampicillin (INN)
* D00927  Bacampicillin hydrochloride (JP19/USAN)  <JP>

Comment
* ATC code: J01CA06
